Curated chemical-gene interactions, Comparative Toxicogenomics Database
Organism: Poeciliopsis lucida

Interactions in context:
- the compound inhibits the reaction [Tetrachlorodibenzodioxin binds to AHR2 protein] (PMID 12223220)

Compound: phenanthrene (MeSH C031181)
